One subsystem of Kluyveromyces_marxianus-GEM, a genome-scale metabolic model of Kluyveromyces marxianus: 199 reactions and 113 genes (part 2 of 2).

reaction | equation | compartment | EC | gene rule | PMID
symport: H+, L-proline [e]<=>[c] | H+ [extracellular] + L-proline [extracellular] ⇌ H+ [cytoplasm] + L-proline [cytoplasm] | several | - | JEN1 or JEN1 | -
antiport: H+ vs L-proline [e]<=>[c] | H+ [cytoplasm] + L-proline [extracellular] ⇌ H+ [extracellular] + L-proline [cytoplasm] | several | - | AQR1 or BAP3 or DIP5 or DTR1 or GAP1 or GNP1 or HIP1 or HOL1 or KLMA_10009 or KLMA_30001 or KLMA_50001 or KLMA_60558 or KLMA_70001 or MUP1 or MUP1 or QDR3 or SAM3 or TAT2 or TPO1 or TPO3 or VBA1 or fnx1 or fnx1 | -
symport: H+, L-proline [e]=>[c] | H+ [extracellular] + L-proline [extracellular] → H+ [cytoplasm] + L-proline [cytoplasm] | several | - | AGP1 or AGP2 or AVT2 or AVT3 or AVT4 or AVT6 or AVT7 or BAP3 or BIO5 or BIO5 or BIO5 or CAN1 or DIP5 or GAP1 or GNP1 or HIP1 or HNM1 or LYP1 or MUP1 or MUP3 or PUT4 or PUT4 or SAM3 or SSY1 or SSY1 or TAT2 or TPO5 or UGA4 or UGA4 or UGA4 or mtr | -
symport: H+, L-selenocysteine [e]=>[c] | H+ [extracellular] + L-selenocysteine [extracellular] → H+ [cytoplasm] + L-selenocysteine [cytoplasm] | several | - | AGP1 or AGP2 or AVT2 or AVT3 or AVT4 or AVT6 or AVT7 or BAP3 or BIO5 or BIO5 or BIO5 or CAN1 or DIP5 or GAP1 or GNP1 or HIP1 or HNM1 or LYP1 or MUP1 or PUT4 or PUT4 or SAM3 or SSY1 or SSY1 or TAT2 or TPO5 or UGA4 or UGA4 or UGA4 | -
symport: H+, L-tryptophan [e]=>[c] | H+ [extracellular] + L-tryptophan [extracellular] → H+ [cytoplasm] + L-tryptophan [cytoplasm] | several | - | AGP1 or AGP2 or AVT1 or AVT2 or AVT3 or AVT4 or AVT6 or AVT7 or BAP3 or BIO5 or BIO5 or BIO5 or CAN1 or DIP5 or GAP1 or GNP1 or HIP1 or HNM1 or LYP1 or MUP1 or MUP3 or PUT4 or PUT4 or SAM3 or SSY1 or SSY1 or TAT2 or TPO5 or UGA4 or UGA4 or UGA4 or mtr | -
antiport: H+ vs L-tryptophan [e]<=>[c] | H+ [cytoplasm] + L-tryptophan [extracellular] ⇌ H+ [extracellular] + L-tryptophan [cytoplasm] | several | - | AQR1 or BAP3 or DIP5 or DTR1 or GAP1 or GNP1 or HIP1 or HOL1 or KLMA_10009 or KLMA_30001 or KLMA_50001 or KLMA_60558 or KLMA_70001 or MUP1 or MUP1 or MUP3 or QDR3 or SAM3 or TAT2 or TPO1 or TPO3 or VBA1 or fnx1 or fnx1 | -
symport: H+, L-tyrosine [e]=>[c] | H+ [extracellular] + L-tyrosine [extracellular] → H+ [cytoplasm] + L-tyrosine [cytoplasm] | several | - | AGP1 or AGP2 or AVT1 or AVT2 or AVT3 or AVT4 or AVT6 or AVT7 or BAP3 or BIO5 or BIO5 or BIO5 or CAN1 or DIP5 or GAP1 or GNP1 or HIP1 or HNM1 or LYP1 or MUP1 or MUP3 or PUT4 or PUT4 or SAM3 or SSY1 or SSY1 or TAT2 or TPO5 or UGA4 or UGA4 or UGA4 or mtr | -
antiport: H+ vs L-tyrosine [e]<=>[c] | H+ [cytoplasm] + L-tyrosine [extracellular] ⇌ H+ [extracellular] + L-tyrosine [cytoplasm] | several | - | AQR1 or BAP3 or DIP5 or DTR1 or GAP1 or GNP1 or HIP1 or HOL1 or KLMA_10009 or KLMA_30001 or KLMA_50001 or KLMA_60558 or KLMA_70001 or MUP1 or MUP1 or MUP3 or QDR3 or SAM3 or TAT2 or TPO1 or TPO3 or VBA1 or fnx1 or fnx1 | -
symport: H+, L-valine [e]=>[c] | H+ [extracellular] + L-valine [extracellular] → H+ [cytoplasm] + L-valine [cytoplasm] | several | - | AGP1 or AGP2 or AVT2 or AVT3 or AVT4 or AVT6 or AVT7 or BAP3 or BIO5 or BIO5 or BIO5 or CAN1 or DIP5 or GAP1 or GNP1 or HIP1 or HNM1 or LYP1 or MUP1 or MUP3 or PUT4 or PUT4 or SAM3 or SSY1 or SSY1 or TAT2 or TPO5 or UGA4 or UGA4 or UGA4 or mtr | -
antiport: H+ vs L-valine [e]<=>[c] | H+ [cytoplasm] + L-valine [extracellular] ⇌ H+ [extracellular] + L-valine [cytoplasm] | several | - | AQR1 or BAP3 or DIP5 or DTR1 or GAP1 or GNP1 or HIP1 or HOL1 or KLMA_10009 or KLMA_30001 or KLMA_50001 or KLMA_60558 or KLMA_70001 or MUP1 or MUP1 or QDR3 or SAM3 or TAT2 or TPO1 or TPO3 or VBA1 or fnx1 or fnx1 | -
symport: H+, lactose [e]<=>[c] | H+ [extracellular] + lactose [extracellular] ⇌ H+ [cytoplasm] + lactose [cytoplasm] | several | - | HGT1 or HGT1 or HGT1 or HGT1 or HXT14 or HXT15 or ITR2 or KHT2 or KHT2 or KHT2 or KLMA_20580 or LAC12 or LAC12 or LAC12 or LAC12 or PLT5 or RAG1 or RAG1 or SNF3 or STL1 or STL1 or ywtG or ywtG | -
symport: H+, maltose [e]<=>[c] | H+ [extracellular] + maltose [extracellular] ⇌ H+ [cytoplasm] + maltose [cytoplasm] | several | - | HGT1 or HGT1 or HGT1 or HGT1 or HXT14 or HXT15 or ITR2 or KHT2 or KHT2 or KHT2 or KLMA_20580 or LAC12 or LAC12 or LAC12 or LAC12 or PLT5 or RAG1 or RAG1 or SNF3 or STL1 or STL1 or ywtG or ywtG | -
symport: H+, myo-inositol [e]<=>[c] | H+ [extracellular] + myo-inositol [extracellular] ⇌ H+ [cytoplasm] + myo-inositol [cytoplasm] | several | - | ALG10 or HGT1 or HGT1 or HGT1 or HGT1 or HXT14 or HXT15 or ITR2 or KHT2 or KHT2 or KHT2 or KLMA_20402 or KLMA_20580 or KLMA_70050 or LAC12 or LAC12 or LAC12 or LAC12 or PLT5 or RAG1 or RAG1 or SNF3 or STL1 or STL1 or ywtG or ywtG | -
symport: H+, phosphate [e]<=>[c] | H+ [extracellular] + phosphate [extracellular] ⇌ H+ [cytoplasm] + phosphate [cytoplasm] | several | - | HXT14 or ITR2 or KHT2 or KHT2 or KHT2 or KLMA_30601 or KLMA_30672 or RAG1 or ywtG | -
symport: H+, phosphate [e]=>[c] | H+ [extracellular] + phosphate [extracellular] → H+ [cytoplasm] + phosphate [cytoplasm] | several | - | PHO87 or PHO89 or PHO91 | -
symport: H+, potassium [e]<=>[c] | H+ [extracellular] + potassium [extracellular] ⇌ H+ [cytoplasm] + potassium [cytoplasm] | several | - | TRK1 | -
symport: H+, pyruvate [e]<=>[c] | H+ [extracellular] + pyruvate [extracellular] ⇌ H+ [cytoplasm] + pyruvate [cytoplasm] | several | - | JEN1 or JEN1 or MCH2 or MCH2 or MCH2 | -
symport: H+, pyruvate [c]<=>[m] | H+ [cytoplasm] + pyruvate [cytoplasm] ⇌ H+ [mitochondrion] + pyruvate [mitochondrion] | several | - | FMP37 | -
symport: H+, ribitol [e]<=>[c] | H+ [extracellular] + ribitol [extracellular] ⇌ H+ [cytoplasm] + ribitol [cytoplasm] | several | - | HGT1 or HGT1 or HGT1 or HGT1 or HXT14 or HXT15 or ITR2 or KHT2 or KHT2 or KHT2 or KLMA_20402 or KLMA_20580 or KLMA_70050 or LAC12 or LAC12 or LAC12 or LAC12 or PLT5 or RAG1 or RAG1 or SNF3 or STL1 or STL1 or ywtG or ywtG | -
symport: H+, S-adenosyl-L-methionine [e]=>[c] | H+ [extracellular] + S-adenosyl-L-methionine [extracellular] → H+ [cytoplasm] + S-adenosyl-L-methionine [cytoplasm] | several | - | SAM3 | -
symport: H+, sucrose [e]<=>[c] | H+ [extracellular] + sucrose [extracellular] ⇌ H+ [cytoplasm] + sucrose [cytoplasm] | several | - | HGT1 or HGT1 or HGT1 or HGT1 or HXT14 or HXT15 or ITR2 or KHT2 or KHT2 or KHT2 or KLMA_20580 or PLT5 or RAG1 or RAG1 or SNF3 or ywtG | -
symport: H+, sulphate [e]=>[c] | H+ [extracellular] + sulphate [extracellular] → H+ [cytoplasm] + sulphate [cytoplasm] | several | - | KLMA_70436 or SUL2 | -
antiport: bicarbonate, sulphate [c]<=>[e] | bicarbonate [cytoplasm] + sulphate [extracellular] ⇌ bicarbonate [extracellular] + sulphate [cytoplasm] | several | - | KLMA_70436 or SUL2 | -
antiport: formate, sulphate [c]<=>[e] | formate [cytoplasm] + sulphate [extracellular] ⇌ formate [extracellular] + sulphate [cytoplasm] | several | - | KLMA_70436 or SUL2 | -
antiport: H+ vs sulphate [e]<=>[c] | H+ [cytoplasm] + sulphate [extracellular] ⇌ H+ [extracellular] + sulphate [cytoplasm] | several | - | AAC or FLX1 or OAC1 or ODC2 or TPC1 or mcfL | -
symport: H+, trehalose [e]<=>[c] | H+ [extracellular] + trehalose [extracellular] ⇌ H+ [cytoplasm] + trehalose [cytoplasm] | several | - | HGT1 or HGT1 or HGT1 or HGT1 or HXT14 or HXT15 or KHT2 or KHT2 or KHT2 or KLMA_20580 or PLT5 or RAG1 or RAG1 or SNF3 or ywtG | -
symport: H+, xylitol [e]<=>[c] | H+ [extracellular] + xylitol [extracellular] ⇌ H+ [cytoplasm] + xylitol [cytoplasm] | several | - | HGT1 or HGT1 or HGT1 or HGT1 or HXT14 or HXT15 or ITR2 or KHT2 or KHT2 or KHT2 or KLMA_20402 or KLMA_20580 or KLMA_70050 or LAC12 or LAC12 or LAC12 or LAC12 or PLT5 or RAG1 or RAG1 or SNF3 or STL1 or STL1 or ywtG or ywtG | -
symport: spermine, H+ [e]=>[c] | H+ [extracellular] + spermine [extracellular] → H+ [cytoplasm] + spermine [cytoplasm] | several | - | AGP1 or AGP2 or AVT2 or AVT3 or AVT4 or AVT6 or AVT7 or BAP3 or BIO5 or BIO5 or BIO5 or CAN1 or DIP5 or GAP1 or GNP1 or HIP1 or HNM1 or LYP1 or MUP1 or PUT4 or PUT4 or SAM3 or SSY1 or SSY1 or TAT2 or TPO5 or UGA4 or UGA4 or UGA4 | -
antiport: spermine, H+ [e]<=>[c] | H+ [cytoplasm] + spermine [extracellular] ⇌ H+ [extracellular] + spermine [cytoplasm] | several | - | DTR1 or QDR3 or TPO1 or TPO3 or TPO5 | -
symport: uridine, H+ [e]=>[c] | H+ [extracellular] + uridine [extracellular] → H+ [cytoplasm] + uridine [cytoplasm] | several | - | FUI1 or FUR4 or THI72 or THI72 or THI72 | -
antiport: (R)-carnitine vs H+ [c]<=>[m] | (R)-carnitine [cytoplasm] + H+ [mitochondrion] ⇌ (R)-carnitine [mitochondrion] + H+ [cytoplasm] | several | - | AAC or FLX1 or KLMA_80106 or MRS4 or OAC1 or ODC2 or PET8 or TPC1 or YIA6 or mcfL | -
antiport: 2-oxoadipic acid vs H+ [c]<=>[m] | 2-oxoadipic acid [cytoplasm] + H+ [mitochondrion] ⇌ 2-oxoadipic acid [mitochondrion] + H+ [cytoplasm] | several | - | AAC or FLX1 or MRS4 or OAC1 or ODC2 or PET8 or TPC1 or mcfL | -
antiport: acetate vs H+ [c]<=>[e] | acetate [cytoplasm] + H+ [extracellular] ⇌ acetate [extracellular] + H+ [cytoplasm] | several | - | ARN1 or ARN2 or ARN2 or ARN2 or GEX1 or SIT1 or VBA1 or fnx1 or fnx1 | -
antiport: adenosine vs H+ [c]<=>[e] | adenosine [cytoplasm] + H+ [extracellular] ⇌ adenosine [extracellular] + H+ [cytoplasm] | several | - | AQR1 or ARN1 or ARN2 or ARN2 or ARN2 or DTR1 or GEX1 or HOL1 or KLMA_10009 or KLMA_30001 or KLMA_50001 or KLMA_50327 or KLMA_60558 or KLMA_70001 or QDR3 or SIT1 or TPO1 or TPO3 or VBA1 or fnx1 or fnx1 | -
antiport: ADP vs ATP [c]<=>[m] | ADP [cytoplasm] + ATP [mitochondrion] ⇌ ADP [mitochondrion] + ATP [cytoplasm] | several | - | AAC or ANT1 or LEU5 or OAC1 or ODC2 or PMP47A or TPC1 or mcfL | -
antiport: ADP vs coenzyme A [c]<=>[m] | ADP [mitochondrion] + CoA [cytoplasm] ⇌ ADP [cytoplasm] + CoA [mitochondrion] | several | - | AAC or LEU5 or ODC2 or TPC1 | -
antiport: ADP vs H+ [c]<=>[m] | ADP [cytoplasm] + H+ [mitochondrion] ⇌ ADP [mitochondrion] + H+ [cytoplasm] | several | - | AAC or ANT1 or FLX1 or KLMA_80106 or LEU5 or MRS4 or OAC1 or ODC2 or PET8 or PMP47A or TPC1 or YIA6 | -
antiport: ADP vs H+ [e]<=>[c] | ADP [extracellular] + H+ [cytoplasm] ⇌ ADP [cytoplasm] + H+ [extracellular] | several | - | AAC or FLX1 or KLMA_80106 or MRS4 or OAC1 or ODC2 or PET8 or PMP47A or TPC1 | -
antiport: ATP vs ADP [c]<=>[m] | ADP [mitochondrion] + NAD [cytoplasm] ⇌ ADP [cytoplasm] + NAD [mitochondrion] | several | - | AAC or ANT1 or FLX1 or LEU5 or MRS4 or OAC1 or ODC2 or PMP47A or TPC1 or YIA6 or mcfL | -
antiport: ATP vs H+ [c]<=>[m] | ATP [cytoplasm] + H+ [mitochondrion] ⇌ ATP [mitochondrion] + H+ [cytoplasm] | several | - | AAC or ANT1 or FLX1 or KLMA_80106 or LEU5 or MRS4 or OAC1 or ODC2 or PET8 or PMP47A or TPC1 | -
antiport: ATP vs H+ [e]<=>[c] | ATP [extracellular] + H+ [cytoplasm] ⇌ ATP [cytoplasm] + H+ [extracellular] | several | - | AAC or AQR1 or DTR1 or FLX1 or HOL1 or KLMA_10009 or KLMA_30001 or KLMA_50001 or KLMA_60558 or KLMA_70001 or KLMA_80106 or MRS4 or OAC1 or ODC2 or PET8 or PMP47A or QDR3 or TPC1 or TPO1 or TPO3 or VBA1 or fnx1 or fnx1 | -
antiport: CDP vs CTP [m]<=>[c] | CDP [mitochondrion] + CTP [cytoplasm] ⇌ CDP [cytoplasm] + CTP [mitochondrion] | several | - | FLX1 or OAC1 or PMP47A or YIA6 or mcfL | -
antiport: coenzyme A vs H+ [c]<=>[m] | CoA [cytoplasm] + H+ [mitochondrion] ⇌ CoA [mitochondrion] + H+ [cytoplasm] | several | - | AAC or FLX1 or LEU5 or MRS4 or ODC2 or PMP47A or TPC1 or YIA6 | -
antiport: dTTP vs dTMP [e]<=>[c] | dTMP [cytoplasm] + dTTP [extracellular] ⇌ dTMP [extracellular] + dTTP [cytoplasm] | several | - | FLX1 or OAC1 or PMP47A or mcfL | -
antiport: dTDP vs dTTP [m]<=>[c] | dTDP [mitochondrion] + dTTP [cytoplasm] ⇌ dTDP [cytoplasm] + dTTP [mitochondrion] | several | - | FLX1 or OAC1 or PMP47A or YIA6 or mcfL | -
antiport: dTTP vs dTDP [e]<=>[c] | dTDP [cytoplasm] + dTTP [extracellular] ⇌ dTDP [extracellular] + dTTP [cytoplasm] | several | - | FLX1 or OAC1 or PMP47A or mcfL | -
antiport: ethanol vs H+ [e]<=>[c] | ethanol [cytoplasm] + H+ [extracellular] ⇌ ethanol [extracellular] + H+ [cytoplasm] | several | - | AQR1 or ARN1 or ARN2 or ARN2 or ARN2 or DTR1 or GEX1 or HOL1 or KLMA_10009 or KLMA_30001 or KLMA_50001 or KLMA_50327 or KLMA_60558 or KLMA_70001 or QDR3 or SIT1 or TPO1 or TPO3 or VBA1 or fnx1 or fnx1 | -
antiport: folate vs H+ [e]<=>[c] | folate [cytoplasm] + H+ [extracellular] ⇌ folate [extracellular] + H+ [cytoplasm] | several | - | AAC or FLX1 or KLMA_80106 or MRS4 or OAC1 or ODC2 or PET8 or PMP47A or TPC1 or mcfL | -
antiport: GDP vs GTP [c]<=>[e] | GDP [cytoplasm] + GTP [mitochondrion] ⇌ GDP [mitochondrion] + GTP [cytoplasm] | several | - | ODC2 or PET8 | -
antiport: H+ vs histamine [e]<=>[c] | H+ [cytoplasm] + histamine [extracellular] ⇌ H+ [extracellular] + histamine [cytoplasm] | several | - | ARN1 or ARN2 or ARN2 or ARN2 or GEX1 or KLMA_20580 or SIT1 or VBA1 or fnx1 or fnx1 | -
antiport: H+ vs L-homoserine [e]<=>[c] | H+ [extracellular] + L-homoserine [cytoplasm] ⇌ H+ [cytoplasm] + L-homoserine [extracellular] | several | - | AQR1 or DTR1 or QDR3 | -
antiport: H+ vs laurate [e]<=>[c] | H+ [extracellular] + laurate [cytoplasm] ⇌ H+ [cytoplasm] + laurate [extracellular] | several | - | fnx1 or fnx1 | -
antiport: H+ vs linoleate [e]<=>[c] | H+ [extracellular] + linoleate [cytoplasm] ⇌ H+ [cytoplasm] + linoleate [extracellular] | several | - | fnx1 or fnx1 | -
antiport: H+ vs nicotinate [e]<=>[c] | H+ [extracellular] + nicotinate [extracellular] ⇌ H+ [cytoplasm] + nicotinate [cytoplasm] | several | - | AQR1 or DAL5 or DAL5 or DTR1 or FEN2 or FEN2 or HOL1 or JEN1 or KLMA_10009 or KLMA_20284 or KLMA_30001 or KLMA_30601 or KLMA_30672 or KLMA_40006 or KLMA_50001 or KLMA_50121 or KLMA_60558 or KLMA_70001 or QDR3 or SEO1 or THI73 or TNA1 or TPO1 or TPO3 or VBA1 or YCT1 or YCT1 or fnx1 or fnx1 | -
antiport: H+ vs nitric oxide [e]<=>[c] | H+ [extracellular] + nitric oxide [cytoplasm] ⇌ H+ [cytoplasm] + nitric oxide [extracellular] | several | - | AQR1 or ARN1 or ARN2 or ARN2 or ARN2 or DTR1 or GEX1 or HOL1 or KLMA_10009 or KLMA_30001 or KLMA_50001 or KLMA_50327 or KLMA_60558 or KLMA_70001 or QDR3 or SIT1 or TPO1 or TPO3 or VBA1 or fnx1 or fnx1 | -
antiport: H+ vs O-acetylcarnitine [c]<=>[m] | H+ [mitochondrion] + O-acetylcarnitine [cytoplasm] ⇌ H+ [cytoplasm] + O-acetylcarnitine [mitochondrion] | several | - | AAC or FLX1 or KLMA_80106 or MRS4 or OAC1 or ODC2 or PET8 or TPC1 or YIA6 or mcfL | -
antiport: H+ vs oleate [e]<=>[c] | H+ [extracellular] + oleate [cytoplasm] ⇌ H+ [cytoplasm] + oleate [extracellular] | several | - | fnx1 or fnx1 | -
antiport: H+ vs palmitoleate [e]<=>[c] | H+ [extracellular] + palmitoleate [cytoplasm] ⇌ H+ [cytoplasm] + palmitoleate [extracellular] | several | - | fnx1 or fnx1 | -
antiport: H+ vs phosphate [c]<=>[m] | H+ [cytoplasm] + phosphate [cytoplasm] ⇌ H+ [mitochondrion] + phosphate [mitochondrion] | several | - | AAC or FLX1 or OAC1 or ODC2 or TPC1 or mcfL | -
antiport: H+ vs phosphate [e]<=>[c] | H+ [cytoplasm] + phosphate [extracellular] ⇌ H+ [extracellular] + phosphate [cytoplasm] | several | - | AAC or FLX1 or OAC1 or ODC2 or TPC1 or mcfL | -
antiport: H+ vs riboflavin [e]<=>[c] | H+ [cytoplasm] + riboflavin [extracellular] → H+ [extracellular] + riboflavin [cytoplasm] | several | - | AQR1 or ARN1 or ARN2 or ARN2 or ARN2 or DTR1 or GEX1 or HOL1 or KLMA_10009 or KLMA_30001 or KLMA_50001 or KLMA_50327 or KLMA_60558 or KLMA_70001 or QDR3 or SIT1 or TPO1 or TPO3 or VBA1 or fnx1 or fnx1 | -
antiport: H+ vs vitamin D2 [e]<=>[c] | H+ [extracellular] + vitamin D2 [cytoplasm] ⇌ H+ [cytoplasm] + vitamin D2 [extracellular] | several | - | AQR1 or ARN1 or ARN2 or ARN2 or ARN2 or DTR1 or GEX1 or HOL1 or KLMA_10009 or KLMA_30001 or KLMA_50001 or KLMA_50327 or KLMA_60558 or KLMA_70001 or QDR3 or SIT1 or TPO1 or TPO3 or VBA1 or fnx1 or fnx1 | -
antiport: H+, sodium [e]<=>[c] | H+ [extracellular] + sodium [cytoplasm] ⇌ H+ [cytoplasm] + sodium [extracellular] | several | - | NHA1 | -
antiport: IDP vs ITP [c]<=>[e] | IDP [mitochondrion] + ITP [cytoplasm] ⇌ IDP [cytoplasm] + ITP [mitochondrion] | several | - | ODC2 or PET8 | -
antiport: UDP vs UTP [m]<=>[c] | UDP [mitochondrion] + UTP [cytoplasm] ⇌ UDP [cytoplasm] + UTP [mitochondrion] | several | - | FLX1 or OAC1 or PMP47A or YIA6 or mcfL | -
antiport: UMP vs UTP [m]<=>[c] | UMP [mitochondrion] + UTP [cytoplasm] ⇌ UMP [cytoplasm] + UTP [mitochondrion] | several | - | FLX1 or OAC1 or PMP47A or YIA6 or mcfL | -
symport: D-arginine, H+ [e]=>[c] | D-arginine [extracellular] + H+ [extracellular] → D-arginine [cytoplasm] + H+ [cytoplasm] | several | - | AGP1 or AGP2 or BAP3 or BIO5 or BIO5 or BIO5 or CAN1 or DIP5 or GAP1 or GNP1 or HIP1 or HNM1 or LYP1 or MUP1 or PUT4 or PUT4 or SAM3 or SSY1 or SSY1 or TAT2 or TPO5 or UGA4 or UGA4 or UGA4 | -
antiport: agmatine vs D-arginine [e]<=>[c] | agmatine [cytoplasm] + D-arginine [extracellular] ⇌ agmatine [extracellular] + D-arginine [cytoplasm] | several | - | BAP3 or GAP1 or GNP1 or HIP1 or SAM3 or TAT2 | -
antiport: agmatine vs H+ [e]=>[c] | agmatine [extracellular] + H+ [cytoplasm] ⇌ agmatine [cytoplasm] + H+ [extracellular] | several | - | KLMA_20580 | -
antiport: agmatine vs L-arginine [e]<=>[c] | agmatine [cytoplasm] + L-arginine [extracellular] ⇌ agmatine [extracellular] + L-arginine [cytoplasm] | several | - | BAP3 or GAP1 or GNP1 or HIP1 or SAM3 or TAT2 | -
antiport: H+ vs L-arginine [e]<=>[c] | H+ [extracellular] + L-arginine [cytoplasm] ⇌ H+ [cytoplasm] + L-arginine [extracellular] | several | - | AAC or AQR1 or DTR1 or FLX1 or HOL1 or KLMA_10009 or KLMA_30001 or KLMA_50001 or KLMA_60558 or KLMA_70001 or MRS4 or MUP1 or MUP1 or MUP3 or OAC1 or ODC2 or PET8 or PMP47A or QDR3 or TPC1 or TPO1 or TPO3 or VBA1 or fnx1 or fnx1 or mcfL | -
symport: H+, L-arginine [e]=>[c] | H+ [extracellular] + L-arginine [extracellular] → H+ [cytoplasm] + L-arginine [cytoplasm] | several | - | AGP1 or AGP2 or AVT2 or AVT6 or AVT7 or BAP3 or BIO5 or BIO5 or BIO5 or CAN1 or DIP5 or GAP1 or GNP1 or HIP1 or HNM1 or LYP1 or MUP1 or MUP3 or PUT4 or PUT4 or SAM3 or SSY1 or SSY1 or TAT2 or TPO5 or UGA4 or UGA4 or UGA4 | -
symport: L-arginine, L-lysine [e]=>[c] | L-arginine [extracellular] + L-lysine [extracellular] → L-arginine [cytoplasm] + L-lysine [cytoplasm] | several | - | KLMA_10169 or KLMA_10684 | -
antiport: D-arginine vs H+ [e]<=>[c] | D-arginine [cytoplasm] + H+ [extracellular] ⇌ D-arginine [extracellular] + H+ [cytoplasm] | several | - | AAC or FLX1 or MRS4 or OAC1 or ODC2 or PET8 or PMP47A or TPC1 or mcfL | -
symport: D-arginine, L-lysine [e]=>[c] | D-arginine [extracellular] + L-lysine [extracellular] → D-arginine [cytoplasm] + L-lysine [cytoplasm] | several | - | KLMA_10169 or KLMA_10684 | -
symport: D-glucitol, H+ [e]<=>[c] | D-glucitol [extracellular] + H+ [extracellular] ⇌ D-glucitol [cytoplasm] + H+ [cytoplasm] | several | - | HGT1 or HGT1 or HGT1 or HGT1 or HXT14 or HXT15 or ITR2 or KHT2 or KHT2 or KHT2 or KLMA_20402 or KLMA_20580 or KLMA_70050 or LAC12 or LAC12 or LAC12 or LAC12 or PLT5 or RAG1 or RAG1 or SNF3 or STL1 or STL1 or ywtG or ywtG | -
antiport: D-glucitol vs H+ [e]<=>[c] | D-glucitol [cytoplasm] + H+ [extracellular] ⇌ D-glucitol [extracellular] + H+ [cytoplasm] | several | - | AQR1 or ARN1 or ARN2 or ARN2 or ARN2 or DTR1 or GEX1 or HOL1 or KLMA_10009 or KLMA_30001 or KLMA_50001 or KLMA_50327 or KLMA_60558 or KLMA_70001 or QDR3 or SIT1 or TPO1 or TPO3 or VBA1 or fnx1 or fnx1 | -
symport: D-mannitol, H+ [e]<=>[c] | D-mannitol [extracellular] + H+ [extracellular] ⇌ D-mannitol [cytoplasm] + H+ [cytoplasm] | several | - | HGT1 or HGT1 or HGT1 or HGT1 or HXT14 or HXT15 or ITR2 or KHT2 or KHT2 or KHT2 or KLMA_20402 or KLMA_20580 or KLMA_70050 or LAC12 or LAC12 or LAC12 or LAC12 or PLT5 or RAG1 or RAG1 or SNF3 or STL1 or STL1 or ywtG or ywtG | -
antiport: D-mannitol vs H+ [e]<=>[c] | D-mannitol [cytoplasm] + H+ [extracellular] ⇌ D-mannitol [extracellular] + H+ [cytoplasm] | several | - | AQR1 or ARN1 or ARN2 or ARN2 or ARN2 or DTR1 or GEX1 or HOL1 or KLMA_10009 or KLMA_30001 or KLMA_50001 or KLMA_50327 or KLMA_60558 or KLMA_70001 or QDR3 or SIT1 or TPO1 or TPO3 or VBA1 or fnx1 or fnx1 | -
symport: H+, L-alanine [e]=>[c] | H+ [extracellular] + L-alanine [extracellular] → H+ [cytoplasm] + L-alanine [cytoplasm] | several | - | AGP1 or AGP2 or AVT2 or AVT3 or AVT4 or AVT6 or AVT7 or BAP3 or BIO5 or BIO5 or BIO5 or CAN1 or DIP5 or GAP1 or GNP1 or HIP1 or HNM1 or LYP1 or MUP1 or MUP3 or PUT4 or PUT4 or SAM3 or SSY1 or SSY1 or TAT2 or TPO5 or UGA4 or UGA4 or UGA4 or mtr | -
antiport: H+ vs L-alanine [e]<=>[c] | H+ [extracellular] + L-alanine [cytoplasm] ⇌ H+ [cytoplasm] + L-alanine [extracellular] | several | - | AQR1 or BAP3 or DIP5 or DTR1 or GAP1 or GNP1 or HIP1 or MUP1 or MUP1 or MUP3 or QDR3 or SAM3 or TAT2 | -
symport: H+, L-aspartate [e]=>[c] | H+ [extracellular] + L-aspartate [extracellular] → H+ [cytoplasm] + L-aspartate [cytoplasm] | several | - | AVT2 or AVT6 or AVT7 | -
antiport: H+ vs L-aspartate [e]<=>[c] | H+ [extracellular] + L-aspartate [cytoplasm] ⇌ H+ [cytoplasm] + L-aspartate [extracellular] | several | - | AQR1 or DTR1 or MUP1 or MUP1 or MUP3 or QDR3 | -
symport: H+, L-glycine [e]=>[c] | H+ [extracellular] + L-glycine [extracellular] → H+ [cytoplasm] + L-glycine [cytoplasm] | several | - | AGP1 or AGP2 or AVT2 or AVT3 or AVT4 or AVT6 or AVT7 or BAP3 or BIO5 or BIO5 or BIO5 or CAN1 or DIP5 or GAP1 or GNP1 or HIP1 or HNM1 or LYP1 or MUP3 or PUT4 or PUT4 or SAM3 or SSY1 or SSY1 or TAT2 or TPO5 or UGA4 or UGA4 or UGA4 or mtr | -
antiport: H+ vs L-glycine [e]<=>[c] | H+ [extracellular] + L-glycine [cytoplasm] ⇌ H+ [cytoplasm] + L-glycine [extracellular] | several | - | AQR1 or ARN1 or ARN2 or ARN2 or ARN2 or DTR1 or GEX1 or HOL1 or KLMA_10009 or KLMA_30001 or KLMA_50001 or KLMA_50327 or KLMA_60558 or KLMA_70001 or MUP1 or MUP1 or MUP3 or QDR3 or SIT1 or TPO1 or TPO3 or VBA1 or fnx1 or fnx1 | -
symport: H+, L-serine [e]=>[c] | H+ [extracellular] + L-serine [extracellular] → H+ [cytoplasm] + L-serine [cytoplasm] | several | - | AGP1 or AGP2 or AVT2 or AVT3 or AVT4 or AVT6 or AVT7 or BAP3 or BIO5 or BIO5 or BIO5 or CAN1 or DIP5 or GAP1 or GNP1 or HIP1 or HNM1 or LYP1 or MUP1 or MUP3 or PUT4 or PUT4 or SAM3 or SSY1 or SSY1 or TAT2 or TPO5 or UGA4 or UGA4 or UGA4 or mtr | -
antiport: H+ vs L-serine [e]<=>[c] | H+ [cytoplasm] + L-serine [extracellular] ⇌ H+ [extracellular] + L-serine [cytoplasm] | several | - | BAP3 or DIP5 or GAP1 or GNP1 or HIP1 or MUP1 or MUP1 or MUP3 or SAM3 or TAT2 | -
antiport: L-serine vs L-threonine [e]<=>[c] | L-serine [cytoplasm] + L-threonine [extracellular] ⇌ L-serine [extracellular] + L-threonine [cytoplasm] | several | - | MUP1 | -
antiport: H+ vs L-threonine [c]<=>[m] | H+ [mitochondrion] + L-threonine [cytoplasm] ⇌ H+ [cytoplasm] + L-threonine [mitochondrion] | several | - | AQR1 or ARN1 or ARN2 or ARN2 or ARN2 or DTR1 or GEX1 or HOL1 or KLMA_10009 or KLMA_30001 or KLMA_50001 or KLMA_50327 or KLMA_60558 or KLMA_70001 or MUP1 or MUP1 or MUP3 or QDR3 or SIT1 or TPO1 or TPO3 or VBA1 or fnx1 or fnx1 | -
antiport: H+ vs L-threonine [e]<=>[c] | H+ [extracellular] + L-threonine [cytoplasm] ⇌ H+ [cytoplasm] + L-threonine [extracellular] | several | - | AQR1 or ARN1 or ARN2 or ARN2 or ARN2 or DTR1 or GEX1 or HOL1 or KLMA_10009 or KLMA_30001 or KLMA_50001 or KLMA_50327 or KLMA_60558 or KLMA_70001 or MUP1 or MUP1 or MUP3 or QDR3 or SIT1 or TPO1 or TPO3 or VBA1 or fnx1 or fnx1 | -
symport: H+, L-threonine [e]=>[c] | H+ [extracellular] + L-threonine [extracellular] → H+ [cytoplasm] + L-threonine [cytoplasm] | several | - | AGP1 or AGP2 or AVT2 or AVT3 or AVT4 or AVT6 or AVT7 or BAP3 or BIO5 or BIO5 or BIO5 or CAN1 or DIP5 or GAP1 or GNP1 or HIP1 or HNM1 or LYP1 or MUP3 or PUT4 or PUT4 or SAM3 or SSY1 or SSY1 or TAT2 or TPO5 or UGA4 or UGA4 or UGA4 or mtr | -
symport: H+, pyridoxal [e]=>[c] | H+ [extracellular] + pyridoxal [extracellular] → H+ [cytoplasm] + pyridoxal [cytoplasm] | several | - | FCY2 or FCY2 or FCY2 or FCY2 or FCY2 or TPN1 | -
antiport: H+ vs pyridoxal [e]<=>[c] | H+ [extracellular] + pyridoxal [cytoplasm] ⇌ H+ [cytoplasm] + pyridoxal [extracellular] | several | - | HOL1 or TPO1 or TPO3 | -
symport: H+, pyridoxal [e]=>[c] | H+ [extracellular] + pyridoxine [extracellular] → H+ [cytoplasm] + pyridoxine [cytoplasm] | several | - | FCY2 or FCY2 or FCY2 or FCY2 or FCY2 or TPN1 | -
antiport: H+ vs pyridoxine [e]<=>[c] | H+ [extracellular] + pyridoxine [cytoplasm] ⇌ H+ [cytoplasm] + pyridoxine [extracellular] | several | - | HOL1 or TPO1 or TPO3 | -
symport: H+, thiamine [e]<=>[c] | H+ [extracellular] + thiamine [extracellular] ⇌ H+ [cytoplasm] + thiamine [cytoplasm] | several | - | BIO5 or BIO5 or BIO5 or FUI1 or FUR4 or HNM1 or THI72 or THI72 or THI72 or UGA4 or UGA4 or UGA4 | -
antiport: H+ vs thiamine [e]<=>[c] | H+ [extracellular] + thiamine [cytoplasm] ⇌ H+ [cytoplasm] + thiamine [extracellular] | several | - | ARN1 or ARN2 or ARN2 or ARN2 or GEX1 or HOL1 or KLMA_50327 or QDR3 or SIT1 or TPO1 or TPO3 or VBA1 or fnx1 or fnx1 | -
symport: H+, uracil [e]=>[c] | H+ [extracellular] + uracil [extracellular] → H+ [cytoplasm] + uracil [cytoplasm] | several | - | FUI1 or FUR4 or THI72 or THI72 or THI72 or uapC | -
antiport: H+ vs uracil [e]<=>[c] | H+ [extracellular] + uracil [cytoplasm] ⇌ H+ [cytoplasm] + uracil [extracellular] | several | - | AQR1 or ARN1 or ARN2 or ARN2 or ARN2 or DTR1 or GEX1 or HOL1 or KLMA_10009 or KLMA_30001 or KLMA_50001 or KLMA_50327 or KLMA_60558 or KLMA_70001 or QDR3 or SIT1 or TPO1 or TPO3 or VBA1 or fnx1 or fnx1 | -
symport: putrescine, H+ [e]=>[c] | H+ [extracellular] + putrescine [extracellular] → H+ [cytoplasm] + putrescine [cytoplasm] | several | - | AGP1 or AGP2 or AVT2 or AVT3 or AVT4 or AVT6 or AVT7 or BAP3 or BIO5 or BIO5 or BIO5 or CAN1 or DIP5 or GAP1 or GNP1 or HIP1 or HNM1 or LYP1 or MUP1 or PUT4 or PUT4 or SAM3 or SSY1 or SSY1 or TAT2 or TPO5 or UGA4 or UGA4 or UGA4 | -
antiport: H+, putrescine [e]<=>[c] | H+ [extracellular] + putrescine [cytoplasm] ⇌ H+ [cytoplasm] + putrescine [extracellular] | several | - | DTR1 or QDR3 or TPO1 or TPO3 or TPO5 | -
symport: spermidine, H+ [e]=>[c] | H+ [extracellular] + spermidine [extracellular] → H+ [cytoplasm] + spermidine [cytoplasm] | several | - | AGP1 or AGP2 or AVT2 or AVT3 or AVT4 or AVT6 or AVT7 or BAP3 or BIO5 or BIO5 or BIO5 or CAN1 or DIP5 or GAP1 or GNP1 or HIP1 or HNM1 or LYP1 or MUP1 or PUT4 or PUT4 or SAM3 or SSY1 or SSY1 or TAT2 or TPO5 or UGA4 or UGA4 or UGA4 | -
antiport: H+, spermidine [e]<=>[c] | H+ [extracellular] + spermidine [cytoplasm] ⇌ H+ [cytoplasm] + spermidine [extracellular] | several | - | DTR1 or QDR3 or TPO1 or TPO3 or TPO5 | -

Subsystem: Transport reactions (facilitated diffusion)